Caption: Control of norepinephrine release and VSMC tension. A rise in [Ca2+]i stimulates vesicular release of norepinephrine in sympathetic nerve terminals (Upper) and precipitates VSMC contraction through activation of myosin light chain kinase (Lower). A rise in [Ca2+]i occurs in the nerves in response to depolarization which activates the entry of Ca2+ through L-type voltage-sensitive Ca2+ (Cav). In VSMC, a rise in [Ca2+]i occurs through activation of the PLC pathway, stimulated by for instance by the α1AR. The PLC pathway allows the release of Ca2+ from intracellular stores (not indicated), or the entry of Ca2+ through Cav, either directly, or through depolarization following inhibition of Kv7 channels. Hyperpolarizing Kv7 channels will therefore stabilize both cell types and prevent transmitter release and VSMC contraction. Pointed arrows—stimulation. Blunted arrows—inhibition. NE, norepinephrine; NET, norepinephrine re-uptake transporter.
Paper: Kv7(KCNQ)-K+-Channels Influence Total Peripheral Resistance in Female but Not Male Rats, and Hamper Catecholamine Release in Hypertensive Rats of Both Sexes. Torill Berg. Front Physiol. 2018;9:117. PMC5826282, F1
Pathway figure: Control of norepinephrine release and VSMC tension
